LPS lipid A biosynthesis in Acidithiobacillus ferrooxidans (strain ATCC 53993 / BNL-5-31) (Leptospirillum ferrooxidans (ATCC 53993))

Class: Bacterial outer membrane biogenesis

Member: Bifunctional protein GlmU, gene glmU (Lferr_2805), UniProt B5ER40, EC 2.7.7.23, 2.3.1.157
  alpha-D-glucosamine 1-phosphate + acetyl-CoA = N-acetyl-alpha-D-glucosamine 1-phosphate + CoA + H(+) [RHEA:13725]
  N-acetyl-alpha-D-glucosamine 1-phosphate + UTP + H(+) = UDP-N-acetyl-alpha-D-glucosamine + diphosphate [RHEA:13509]
  Cofactors: Mg(2+)
  Location: Cytoplasm
  Evidence for the pathway: by sequence model
